microcin C intermediate 1 (cpd47490) in ModelSEED biochemistry

formula C39H62N17O18PS, charge 0, mass 1120.056; SMILES CSCC[C@H](NC=O)C(=O)N[C@@H](CCCNC(N)=[NH2+])C(=O)N[C@H](C(=O)NCC(=O)N[C@@H](CC(N)=O)C(=O)N[C@@H](C)C(=O)N[C@@H](CC(N)=O)C(=O)OP(=O)([O-])OC[C@H]1O[C@@H](n2cnc3c(N)ncnc32)[C@H](O)[C@@H]1O)[C@@H](C)O; InChIKey JIIVNUUEPKNHGW-IBVPZORMSA-N

MetaCyc CPD-25925

Consumed in:
- microcin C intermediate 1 => AMP + H+ + microcin C intermediate 2 (rxn57863)
- PPi + microcin C intermediate 1 => ATP + H+ + microcin C precursor peptide (MccA) (rxn60446)